Organism: Corynebacterium glutamicum (strain ATCC 13032 / DSM 20300 / JCM 1318 / BCRC 11384 / CCUG 27702 / LMG 3730 / NBRC 12168 / NCIMB 10025 / NRRL B-2784 / 534)

Sub-pathway: 7,8-diaminononanoate from 8-amino-7-oxononanoate (SAM route)
Step 1 of 1: Adenosylmethionine-8-amino-7-oxononanoate aminotransferase, gene bioA (Cgl2604), UniProt P46395, EC 2.6.1.62
  (8S)-8-amino-7-oxononanoate + S-adenosyl-L-methionine = S-adenosyl-4-methylsulfanyl-2-oxobutanoate + (7R,8S)-7,8-diammoniononanoate [RHEA:16861]
  Cofactors: pyridoxal 5'-phosphate
  Location: Cytoplasm
  Function: Catalyzes the transfer of the alpha-amino group from S-adenosyl-L-methionine (SAM) to 7-keto-8-aminopelargonic acid (KAPA) to form 7,8-diaminopelargonic acid (DAPA). It is the only aminotransferase known to utilize SAM as an amino donor.
  Evidence for the pathway: by sequence model

Sub-pathway: biotin from 7,8-diaminononanoate
Step 1 of 2: ATP-dependent dethiobiotin synthetase BioD, gene bioD (Cgl2605), UniProt P46397, EC 6.3.3.3
  (7R,8S)-7,8-diammoniononanoate + CO2 + ATP = (4R,5S)-dethiobiotin + ADP + phosphate + 3 H(+) [RHEA:15805]
  Cofactors: Mg(2+)
  Location: Cytoplasm
  Function: Catalyzes a mechanistically unusual reaction, the ATP-dependent insertion of CO2 between the N7 and N8 nitrogen atoms of 7,8-diaminopelargonic acid (DAPA, also called 7,8-diammoniononanoate) to form a ureido ring.
  Evidence for the pathway: by sequence model
Step 2 of 2: Biotin synthase, gene bioB (Cgl0072), UniProt P46396, EC 2.8.1.6
  (4R,5S)-dethiobiotin + (sulfur carrier)-SH + 2 reduced [2Fe-2S]-[ferredoxin] + 2 S-adenosyl-L-methionine = (sulfur carrier)-H + biotin + 2 5'-deoxyadenosine + 2 L-methionine + 2 oxidized [2Fe-2S]-[ferredoxin] [RHEA:22060]
  Cofactors: [4Fe-4S] cluster, [2Fe-2S] cluster
  Evidence for the pathway: by sequence model

Pathway: biotin biosynthesis (cofactor biosynthesis) in Corynebacterium glutamicum (strain ATCC 13032 / DSM 20300 / JCM 1318 / BCRC 11384 / CCUG 27702 / LMG 3730 / NBRC 12168 / NCIMB 10025 / NRRL B-2784 / 534).
